EC 2.3.1.237: neocarzinostatin naphthoate synthase (BRENDA)
Reaction: acetyl-CoA + 5 malonyl-CoA + 2 NADPH + 2 H+ = 2-hydroxy-5-methyl-1-naphthoate + 6 CoA + 5 CO2 + 3 H2O + 2 NADP+
Class: Transferases > Acyltransferases > Transferring groups other than aminoacyl groups
Synonyms: naphthoic acid synthase, ncsB, NNS

Sthapit, B.; Oh, T.J.; Lamichhane, R.; Liou, K.; Lee, H.C.; Kim, C.G.; Sohng, J.K. Neocarzinostatin naphthoate synthase: an unique iterative type I PKS from neocarzinostatin producer Streptomyces carzinostaticus (2004), FEBS Lett., 566, 201-206.
Organisms: Streptomyces carzinostaticus, Streptomyces carzinostaticus ATCC 15944
Natural substrates and products: acetyl-CoA + 5 malonyl-CoA + 2 NADPH + 2 H+ -> 2-hydroxy-5-methyl-1-naphthoate + 6 CoA + 5 CO2 + 3 H2O + 2 NADP+ (the enzyme is involved in the synthesis of neocarzinostatin in the bacterium Streptomyces carzinostaticus) [Streptomyces carzinostaticus, Streptomyces carzinostaticus ATCC 15944]
Substrates and products: acetyl-CoA + 5 malonyl-CoA + 2 NADPH + 2 H+ -> 2-hydroxy-5-methyl-1-naphthoate + 6 CoA + 5 CO2 + 3 H2O + 2 NADP+ [Streptomyces carzinostaticus, Streptomyces carzinostaticus ATCC 15944]
Function: metabolism (the enzyme is involved in the synthesis of neocarzinostatin in the bacterium Streptomyces carzinostaticus) [Streptomyces carzinostaticus]
Cloning: expression in Streptomyces lividans TK24 and Streptomyces coelicolor YU105 [Streptomyces carzinostaticus]
Names used: ncsB [Streptomyces carzinostaticus]; NNS [Streptomyces carzinostaticus]